Organism: Rattus norvegicus
Source: CORUM 5.0

Subunits:
- Chrm4
- Eef1a2

Complex: Chrm4-Eef1a2 complex